Adam18 (MGI:MGI:105986)
Organism: Mus musculus
Type: Gene Ontology causal activity model

Annotated activities:
- Adam18 has integrin binding [PMID 10395895]
Other statements:
- Adam18 has no recorded location [GO_REF:0000015]